Signaling by ERBB2 in Cancer (SBML model, repository LucaSforza/sbml2sim) (part 3 of 4)

Organism: Homo sapiens
Publication: PMID 18978815, PMID 27903463, PMID 21638049, PMID 22046346, PMID 23220880, PMID 23843458, PMID 25853726, PMID 26375550, PMID 28274957, PMID 30314968, PMID 22908275, PMID 30449325, PMID 31292270, PMID 23948973, PMID 29967253
Annotated as: Reactome R-HSA-1227990

Gene amplification of the ERBB2 (HER2) oncogene is observed across various different cancer types. In addition to HER2 gene amplification, sequencing of tumour samples have revealed HER2 mutations, which fall within three major regions: the extracellular domain (ECD), transmembrane domain/ juxtamembrane domain (TMD/JMD) and kinase domain (KD). Based on the functional studies of their catalytic activity, signaling and drug sensitivity, as well as their time of occurence with respect to treatment, these mutation can be classified as primary mutations, that can be activating or silent, and may confer drug resistance, and secondary mutations, associated with development of drug resistance upon initial response to targeted therapy.Overexpression of ERBB2 (HER2) protein, usually as a consequence of ERBB2 gene amplification, leads to formation of constitutively active, growth factor independent, ERBB2 homodimers, which are sensitive to the therapeutic antibody trastuzumab (herceptin) (Pickl and Ries 2009).Co-overexpression of ERBB2 and its dimerization partner ERBB3 leads to formation of both ERBB2 homodimers and ERRB2:ERBB3 heterodimers and is associated with chemotherapy resistance and reduced relapse-free and overall survival (Spears et al. 2012).Mutations in the kinase domain (KD) of ERBB2 result in constitutive activation of ERBB2 signaling, facilitate heterodimerization of ERBB2 with other EGFR family members and increase the signaling intensity (Kancha et al. 2011). Functionally studied ERBB2 KD mutants include ERBB2 L755S, ERBB2 L755P, ERBB2 I767M, ERBB2 D769H, ERBB2 V777L, ERBB2 G778_P780dup, ERBB2 T798I, ERBB2 T798M, ERBB2 V842I, ERBB2 T862A, ERBB2 L869R, ERBB2 H878Y and ERBB2 R896C (Kancha et al. 2011, Bose et al. 2013, Collier et al. 2013, Hu, Wan et al. 2015; Hu, Hu et al. 2015, Hanker et al. 2017, Croessmann et al. 2019).Sensitivity to tyrosine kinase inhibitors (TKIs) and the therapeutic antibody trastuzumab (herceptin) differs between different ERBB2 KD mutants (Bose et al. 2013, Rexer et al. 2013, Nagano et al. 2018).ERBB2 extracellular domain (ECD) mutants harbor missense mutations that lead to substitutions of amino acid residues in the heterodimerization arm contact surface, involved in formation of ERBB2 heterodimers (Greulich et al. 2012).Recurrent missense mutations in regions encoding the transmembrane domain (TMD) and the juxtamembrane domain (JMD) are frequently reported in cancer. TMD and JMD mutations can activate ERBB2 signaling by improving the active dimer interface or by stabilizing the active conformation (Ou et al. 2017, Pahuja et al. 2018).ERBB2 TMD/JMD mutants differ in their sensitivity to the therapeutic antibody pertuzumab, which blocks ligand-driven heterodimerization of ERBB2 (Pahuja et al. 2018).

10. Phosphorylated heterodimers of ERBB2 KD mutants and EGFR bind GRB2:GAB1: GRB2:GAB1 [cytosol] [cytosol] + p-6Y-ERBB2 KD mutants:EGF:p-6Y-EGFR [plasma membrane] [plasma membrane] (species_9664917) => p-6Y-ERBB2 KD mutants:EGF:p-6Y-EGFR:GRB2:GAB1 [plasma membrane] [plasma membrane]
   Reactome R-HSA-9664918, DOID:162, PMID 22046346, PMID 30301790, PMID 30314968, PMID 25994018, PMID 26545934, PMID 23948973
   Many EGFR-binding ERBB2 KD mutants were shown to activate PI3K/AKT signaling, as evidenced by activating phosphorylation of AKT in the presence of these ERBB2 KD mutants. Phosphorylated heterodimers of the following ERBB2 KD mutants with EGFR are assumed to, like the wild type ERBB2:EGFR heterodimer, bind to the GRB2:GAB1 complex:ERBB2 L755S (Kancha et al. 2011, Cocco et al. 2018, Croessmann et al. 2019);ERBB2 L755P (Kancha et al. 2011);ERBB2 I767M (Ng et al. 2015; heterodimerization with EGFR indirectly shown by Bose et al. 2013);ERBB2 V777L (Kancha et al. 2011);ERBB2 G778_P780dup (Suzawa et al. 2016);ERBB2 T798M (Kancha et al. 2011, Rexer et al. 2013);ERBB2 T798I (Hanker et al. 2017);ERBB2 T862A (Kancha et al. 2011);ERBB2 H878Y (Kancha et al. 2011, Hu, Hu et al. 2015, Hu, Wan et al. 2015
11. RAS activation by SOS1 bound to phosphorylated heterodimers of ERBB2 ECD mutants and EGFR through GRB2: GTP [cytosol] [cytosol] + p21 RAS:GDP [plasma membrane] [plasma membrane] => p21 RAS:GTP [plasma membrane] [plasma membrane] + GDP [cytosol] [cytosol]
   catalyst: p-6Y-ERBB2 ECD mutants:EGF:p-6Y-EGFR:GRB2:SOS1 [plasma membrane] [plasma membrane]
   Reactome R-HSA-9665408, GO:0005085, DOID:162, PMID 23220880, PMID 22908275
   RAS signaling is activated dowsntream of ERBB2 ECD mutants ERBB2 G309A (Bose et al. 2013), ERBB2 G309E (Greulich et al. 2012) and ERBB2 S310F (Greulich et al. 2012), as evidenced by activating phosphorylation of ERKs (MAPK1 and MAPK3). It is assumed that phosphorylated heterodimers of ERBB2 ECD mutants and EGFR, like phosphorylated heterodimers of the wild type ERBB2, can directly recruit the GRB2:SOS1 complex, leading to guanyl nucleotide exchange on RAS and activation of RAS signaling.
12. Phosphorylated heterodimers of ERBB2 KD mutants and EGFR bind PLCG1: PLCG1 [cytosol] [cytosol] + p-6Y-ERBB2 KD mutants (PLCG1):EGF:p-6Y-EGFR [plasma membrane] [plasma membrane] => p-6Y-ERBB2 KD mutants:EGF:p-6Y-EGFR:PLCG1 [plasma membrane] [plasma membrane]
   Reactome R-HSA-9665034, DOID:162, PMID 23220880, PMID 25853726, PMID 26375550
   Activating phosphorylation of PLCG1 (PLCgamma-1) is increased in the presence of the following EGFR-binding ERBB2 KD mutants:ERBB2 L755S (Bose et al. 2013);ERBB2 I767M (Bose et al. 2013);ERBB2 D769H (Bose et al. 2013);ERBB2 D769Y (Bose et al. 2013);ERBB2 V777L (Bose et al. 2013);ERBB2 G778_P780dup (Bose et al. 2013);ERBB2 V842I (Bose et al. 2013);ERBB2 H878Y (Hu, Hu et al. 2015, Hu, Wan et al. 2015);ERBB2 R896C (Bose et al. 2013);It is assumed that, like the wild type ERBB2:EGFR heterodimer, phosphorylated heterodimers of these ERBB2 KD mutants and EGFR recruit PLCG1. ERBB2 L755_T759del does not activate PLCG1 signaling (Bose et al. 2013).Activation of PLCG1 downstream of the following PLCG1 mutants has not been studied and they are annotated as candidates: ERBB2 L755MERBB2 L755WERBB2 D769
13. Phosphorylated heterodimers of ERBB2 ECD mutants and EGFR phosphorylate PLCG1: 4 ATP [cytosol] [cytosol] + p-6Y-ERBB2 ECD mutants:EGF:p-6Y-EGFR:PLCG1 [plasma membrane] [plasma membrane] => 4 ADP [cytosol] [cytosol] + p-4Y-PLCG1 [plasma membrane] [plasma membrane] + p-6Y-ERBB2 ECD mutants:EGF:p-6Y-EGFR [plasma membrane] [plasma membrane]
   catalyst: p-6Y-ERBB2 ECD mutants:EGF:p-6Y-EGFR:PLCG1 [plasma membrane] [plasma membrane]
   Reactome R-HSA-9665411, GO:0004713, EC 2.7.10.2, DOID:162, PMID 23220880, PMID 22908275
   PLCgamma1 signaling is activated dowsntream of ERBB2 ECD mutants ERBB2 G309A (Bose et al. 2013), ERBB2 G309E (Greulich et al. 2012) and ERBB2 S310F (Greulich et al. 2012), as evidenced by activating phosphorylation of PLCG1. It is assumed that heterodimers of ERBB2 ECD mutants and EGFR, like the wild type heterodimers of ERBB2 and EGFR, bind to and phosphorylated PLCG1, leading to activation of PLCG1 signaling.
14. Phosphorylated heterodimers of ERBB2 KD mutants and EGFR, in complex with GRB2:GAB1, bind PI3K: p-6Y-ERBB2 KD mutants:EGF:p-6Y-EGFR:GRB2:GAB1 [plasma membrane] [plasma membrane] + PIK3CA:PIK3R1 [cytosol] [cytosol] => p-6Y-ERBB2 KD mutants:EGF:p-6Y-EGFR:GRB2:GAB1:PI3K [plasma membrane] [plasma membrane]
   Reactome R-HSA-9664933, DOID:162, PMID 22046346, PMID 30301790, PMID 30314968, PMID 25994018, PMID 26545934, PMID 23948973
   For the following EGFR-binding ERBB2 KD mutants that activate PI3K/AKT signaling, it is assumed that, like the wild type ERBB2:EGFR heterodimer, binding to the GRB2:GAB1 adaptor complex leads to recruitment of the PI3K complex: ERBB2 L755S (Kancha et al. 2011, Cocco et al. 2018, Croessmann et al. 2019);ERBB2 L755P (Kancha et al. 2011);ERBB2 I767M (Ng et al. 2015; heterodimerization with EGFR indirectly shown by Bose et al. 2013);ERBB2 V777L (Kancha et al. 2011);ERBB2 G778_P780dup (Suzawa et al. 2016);ERBB2 T798M (Kancha et al. 2011, Rexer et al. 2013);ERBB2 T798I (Hanker et al. 2017);ERBB2 T862A (Kancha et al. 2011);ERBB2 H878Y (Kancha et al. 2011, Hu, Hu et al. 2015, Hu, Wan et al. 2015);ERBB2 Y772_A775dup (Wang et al. 2006);Activation of PI3K/AKT signaling downstream of the following ERB
15. Resistant ERBB2 KD mutants do not bind AEE788: AEE788 [cytosol] [cytosol] + ERBB2 KD mutants (AEE788 resistant):ERBIN:HSP90:CDC37 [plasma membrane] [plasma membrane] => (nothing)
   Reactome R-HSA-9665278, DOID:162, PMID 22046346
   The following ERBB2 KD mutants are resistant to AEE788:ERBB2 L755P (Kancha et al. 2011);ERBB2 L755S (Kancha et al. 2011);ERBB2 V777L (Kancha et al. 2011);ERBB2 T798M (Kancha et al. 2011);ERBB2 T862A (Kancha et al. 2011);
16. Phosphorylated heterodimers of ERBB2 ECD mutants and EGFR recruit GRB2:SOS1 through SHC1 : GRB2-1:SOS1 [cytosol] [cytosol] + p-6Y-ERBB2 ECD mutants:EGF:p-6Y-EGFR:p-Y349,Y350-SHC1 [plasma membrane] [plasma membrane] => p-6Y-ERBB2 ECD mutants:EGF:p-6Y-EGFR:p-Y349,Y350-SHC1:GRB2:SOS1 [plasma membrane] [plasma membrane]
   Reactome R-HSA-9665413, DOID:162, PMID 23220880, PMID 22908275
   RAS signaling is activated dowsntream of ERBB2 ECD mutants ERBB2 G309A (Bose et al. 2013), ERBB2 G309E (Greulich et al. 2012) and ERBB2 S310F (Greulich et al. 2012), as evidenced by activating phosphorylation of ERKs (MAPK1 and MAPK3). It is assumed that phosphorylated heterodimers of ERBB2 ECD mutants and EGFR, like phosphorylated heterodimers of the wild type ERBB2, can recruit the GRB2:SOS1 complex through phosphorylated SHC1.
17. Phosphorylated heterodimers of ERBB2 ECD mutants and EGFR bind GRB2:GAB1: GRB2:GAB1 [cytosol] [cytosol] + p-6Y-ERBB2 ECD mutants:EGF:p-6Y-EGFR [plasma membrane] [plasma membrane] => p-6Y-ERBB2 ECD mutants:EGF:p-6Y-EGFR:GRB2:GAB1 [plasma membrane] [plasma membrane]
   Reactome R-HSA-9665417, DOID:162, PMID 22908275
   ERBB2 G309E and ERBB2 S310F activate PI3K/AKT signaling, demonstrated by activating phosphorylation of AKT1 (Greulich et al. 2012). Activation of PI3K/AKT signaling downstream of ERBB2 G309A has not been tested. It is assumed that phosphorylated heterodimers of ERBB2 ECD mutants and EGFR, like the wild type heterodimers of ERBB2 and EGFR, can bind to the GRB2:GAB1 complex.
18. Phosphorylated heterodimers of ERBB2 KD mutants and EGFR bind GRB2:SOS1: GRB2-1:SOS1 [cytosol] [cytosol] + p-6Y-ERBB2 KD mutants:EGF:p-6Y-EGFR [plasma membrane] [plasma membrane] (species_9665001) => p-6Y-ERBB2 KD mutants:EGF:p-6Y-EGFR:GRB2:SOS1 [plasma membrane] [plasma membrane]
   Reactome R-HSA-9665000, DOID:162, PMID 18413839, PMID 22046346, PMID 23220880, PMID 30301790, PMID 25994018, PMID 26545934
   The following EGFR-binding ERBB2 KD mutants that were shown to activate RAS/RAF/MAPK signaling, evidenced by activating phosphorylation of ERKs (MAPK1 and MAPK3), are assumed to, like the wild type ERBB2:EGFR heterodimer, directly bind to the GRB2:SOS1 complex:ERBB2 L755S (Trowe et al. 2008, Kancha et al. 2011, Bose et al. 2013, Cocco et al. 2018);ERBB2 L755P (Kancha et al. 2011);ERBB2 I767M (Ng et al. 2015; binding to EGFR indirectly demonstrated by Bose et al. 2013);ERBB2 D769H (Bose et al. 2013);ERBB2 V777L (Kancha et al. 2011, Bose et al. 2013);ERBB2 G778_P780dup (Suzawa et al. 2016);ERBB2 T798M (Kancha et al. 2011, Rexer et al. 2013);ERBB2 T798I (Hanker et al. 2017);ERBB2 V842I (Bose et al. 2013);ERBB2 T862A (Kancha et al. 2011);ERBB2 H878Y (Kancha et al. 2011, Hu, Hu et al. 2015, Hu,
19. ERBB2 TMD/JMD heterodimers trans-autophosphorylate: ERBB2 TMD/JMD mutants:Ligand-Activated EGFR,ERBB3,(ERBB4) [plasma membrane] [plasma membrane] + 30 ATP [cytosol] [cytosol] => 30 ADP [cytosol] [cytosol] + p-6Y-ERBB2 TMD/JMD mutants:Ligand-Activated p-EGFR,p-ERBB3,(p-ERBB4) [plasma membrane] [plasma membrane]
   catalyst: ERBB2 TMD/JMD mutants:Ligand-Activated EGFR,ERBB3,(ERBB4) [plasma membrane] [plasma membrane]
   Reactome R-HSA-9665709, GO:0004713, EC 2.7.10.2, DOID:162, PMID 23220880, PMID 24971884, PMID 30449325
   Phosphorylation of tyrosine residues in the C-tail of ERBB2 was shown for the following ERBB2 TMD/JMD mutants:ERBB2 V659E (Pahuja et al. 2018);ERBB2 V659K (Pahuja et al. 2018);ERBB2 G660D (Pahuja et al. 2018);ERBB2 G660R (Pahuja et al. 2018);ERBB2 S653C (de Martino et al. 2014 - phosphorylation at Y1248 demonstrated);ERBB2 R677L (Pahuja et al. 2018);ERBB2 R678Q (Bose et al. 2013; de Martino et al. 2014 - phosphorylation at Y1248 demonstrated; Pahuja et al. 2018); ERBB2 Q709L (Pahuja et al. 2018)Phosphorylation of tyrosine residues in the C-tail of EGFR was demonstrated for ERBB2 S653C (de Martino et al. 2014 - phosphorylation at Y1068) and ERBB2 R678Q (Bose et al. 2013; de Martino et al. 2014 - phosphorylation at Y1068).Phosphorylation of tyrosine residues in the C-tail of ERBB3 was demons
20. PI3K bound to phosphorylated heterodimers of ERBB2 KD mutants and EGFR converts PIP2 to PIP3: PI(4,5)P2 [plasma membrane] [plasma membrane] + ATP [cytosol] [cytosol] => PI(3,4,5)P3 [plasma membrane] [plasma membrane] + ADP [cytosol] [cytosol]
   catalyst: p-6Y-ERBB2 KD mutants:EGF:p-6Y-EGFR:GRB2:GAB1:PI3K [plasma membrane] [plasma membrane]
   Reactome R-HSA-9664940, GO:0046934, EC 2.7.1.153, DOID:162, PMID 22046346, PMID 30301790, PMID 30314968, PMID 25994018, PMID 26545934, PMID 23948973
   For the following EGFR-binding ERBB2 KD mutants that were shown to activate PI3K/AKT signaling, it is assumed that heterodimers of these mutants with EGFR, like the wild type ERBB2:EGFR heterodimer, bind to the PI3K complex through GRB2:GAB1, leading to conversion of PIP2 to PIP3:ERBB2 L755S (Kancha et al. 2011, Cocco et al. 2018, Croessmann et al. 2019);ERBB2 L755P (Kancha et al. 2011);ERBB2 I767M (Ng et al. 2015; heterodimerization with EGFR indirectly shown by Bose et al. 2013);ERBB2 V777L (Kancha et al. 2011);ERBB2 G778_P780dup (Suzawa et al. 2016);ERBB2 T798M (Kancha et al. 2011, Rexer et al. 2013);ERBB2 T798I (Hanker et al. 2017);ERBB2 T862A (Kancha et al. 2011);ERBB2 H878Y (Kancha et al. 2011, Hu, Hu et al. 2015, Hu, Wan et al. 2015);ERBB2 Y772_A775dup (Wang et al. 2006);Activation
21. RAS guanyl-nucleotide exchange mediated by SOS1 in complex with GRB2 and ERBB2 homodimer:p-SHC1: GTP [cytosol] [cytosol] + p21 RAS:GDP [plasma membrane] [plasma membrane] => p21 RAS:GTP [plasma membrane] [plasma membrane] + GDP [cytosol] [cytosol]
   catalyst: p-ERBB2 homodimer:p-Y349,Y350-SHC1:GRB2:SOS1 [plasma membrane] [plasma membrane]
   Reactome R-HSA-9634418, GO:0005085, DOID:162, PMID 18978815
   Based on activation of RAS signaling by autophosphorylated ERBB2 homodimers, as well as binding of GRB2 and SHC1 to ERBB2 homodimers (Pickl and Ries 2009), it is assumed that SOS1, recruited to ERBB2 homodimers through GRB2, mediates GDP to GTP exchange on RAS protein family, resulting in formation of the active RAS:GTP complex.
22. RAS activation by SOS1 bound to phosphorylated heterodimers of ERBB2 TMD/JMD mutants and EGFR: GTP [cytosol] [cytosol] + p21 RAS:GDP [plasma membrane] [plasma membrane] => p21 RAS:GTP [plasma membrane] [plasma membrane] + GDP [cytosol] [cytosol]
   catalyst: p-6Y-ERBB2 TMD/JMD mutants (RAS):EGF:p-6Y-EGFR:GRB2:SOS1 [plasma membrane] [plasma membrane]
   Reactome R-HSA-9665707, GO:0005085, DOID:162, PMID 23220880, PMID 24971884
   Activation of downstream RAS signaling was shown for ERBB2 S653C (de Martino et al. 2014) and ERBB2 R678Q (Bose et al. 2013, de Martino et al. 2014) through activating tyrosine phosphorylation on ERKs (MAPK1 and MAPK3). It is assumed that heterodimers of ERBB2 TMD/JMD mutants and EGFR, like the wild type ERBB2:EGFR heterodimers, directly bind to GRB:SOS1 complex, resulting in activation of RAS signaling to guanyl nucleotide exchange on RAS.
23. PI3K bound to phosphorylated heterodimers of ERBB2 KD mutants and ERBB3 converts PIP2 to PIP3: PI(4,5)P2 [plasma membrane] [plasma membrane] + ATP [cytosol] [cytosol] => PI(3,4,5)P3 [plasma membrane] [plasma membrane] + ADP [cytosol] [cytosol]
   catalyst: p-ERBB2 KD mutants:NRG1/NRG2:p-10Y-ERBB3:PI3K [plasma membrane] [plasma membrane]
   Reactome R-HSA-9664664, GO:0046934, EC 2.7.1.153, DOID:162, PMID 22046346, PMID 30301790, PMID 30314968, PMID 25994018, PMID 28274957, PMID 23948973
   For the ERBB3-binding ERBB2 KD mutants that were shown to activate PI3K/AKT signaling (evidenced by activating phosphorylation of AKT), it is assumed that, like the wild type ERBB2:ERBB3 heterodimer, the heterodimers of these ERBB2 KD mutants with ERBB3 bind to the PI3K complex, leading to conversion of PIP2 to PIP3.Phosphorylated heterodimers of the following ERBB2 KD mutants with ERBB3 are assumed to, like the wild type ERBB2:ERBB3 heterodimer, recruit and activate the PI3K complex, resulting in conversion of PIP2 to PIP3:ERBB2 L755S (Kancha et al. 2011, Cocco et al. 2018, Croessmann et al. 2019);ERBB2 L755P (Kancha et al. 2011);ERBB2 I767M (Ng et al. 2015);ERBB2 V777L (Kancha et al. 2011);ERBB2 T798I (Hanker et al. 2017);ERBB2 T798M (Kancha et al. 2011, Rexer et al. 2013);ERBB2 T862A (K
24. Phosphorylated heterodimers of ERBB2 TMD/JMD mutants and EGFR bind GRB2:SOS1: GRB2-1:SOS1 [cytosol] [cytosol] + p-6Y-ERBB2 TMD/JMD mutants (RAS):EGF:p-6Y-EGFR [plasma membrane] [plasma membrane] => p-6Y-ERBB2 TMD/JMD mutants (RAS):EGF:p-6Y-EGFR:GRB2:SOS1 [plasma membrane] [plasma membrane]
   Reactome R-HSA-9665698, DOID:162, PMID 23220880, PMID 24971884
   Activation of downstream RAS signaling was shown for ERBB2 S653C (de Martino et al. 2014) and ERBB2 R678Q (Bose et al. 2013, de Martino et al. 2014) through activating tyrosine phosphorylation on ERKs (MAPK1 and MAPK3). It is assumed that heterodimers of ERBB2 TMD/JMD mutants and EGFR, like the wild type ERBB2:EGFR heterodimers, directly bind to GRB:SOS1 complex.
25. ERBB2 ECD mutants bind TKIs: afatinib, neratinib, lapatinib [cytosol] [cytosol] + ERBB2 ECD mutants:ERBIN:HSP90:CDC37 [plasma membrane] [plasma membrane] => ERBB2 ECD mutants:ERBIN:HSP90:CDC37:TKIs [plasma membrane] [plasma membrane]
   Reactome R-HSA-9665412, DOID:162, PMID 23220880, PMID 22908275
   Comapred with the wild type ERBB2, ERBB2 G309E, ERBB2 S310F and ERBB2 S310Y are more sensitive to tyrosine kinase inhibitors lapatinib, neratinib and afatinib (Greulich et al. 2012). ERBB2 G309A was also responsive to lapatinib and neratinib (Bose et al. 2013).
26. RAS activation by SOS1 bound to phosphorylated heterodimers of ERBB2 TMD/JMD mutants: GTP [cytosol] [cytosol] + p21 RAS:GDP [plasma membrane] [plasma membrane] => p21 RAS:GTP [plasma membrane] [plasma membrane] + GDP [cytosol] [cytosol]
   catalyst: p-6Y-ERBB2 TMD/JMD mutants:Ligand-Activated p-EGFR,p-ERBB3,(p-ERBB4):p-SHC1:GRB2:SOS1 [plasma membrane] [plasma membrane]
   Reactome R-HSA-9665700, GO:0005085, DOID:162, PMID 23220880, PMID 24971884
   Activation of downstream RAS signaling was shown for ERBB2 S653C (de Martino et al. 2014) and ERBB2 R678Q (Bose et al. 2013, de Martino et al. 2014) through activating tyrosine phosphorylation on ERKs (MAPK1 and MAPK3) and SHC1. It is assumed that heterodimers of ERBB2 TMD/JMD mutants, like the wild type ERBB2 heterodimers, bind to and phosphorylate SHC1, leading to the recruitment of the GRB2:SOS1 complex and activation of RAS through guanyl nucleotide exchange.
27. ERBB2 KD mutants heterodimerize: ERBB2 KD mutants:ERBIN:HSP90:CDC37 [plasma membrane] [plasma membrane] + Ligand-Activated (EGFR,ERBB3,ERBB4) [plasma membrane] [plasma membrane] => HSP90 [cytosol] [cytosol] + Heterodimers of ERBB2 KD mutants [plasma membrane] [plasma membrane] + CDC37 [cytosol] [cytosol] + ERBIN [plasma membrane] [plasma membrane]
   Reactome R-HSA-9664567, DOID:162, PMID 22046346, PMID 23220880, PMID 26545934, PMID 30854046, PMID 23948973, PMID 30314968
   The following ERBB2 KD mutants were directly or indirectly shown to form heterodimers with EGFR:ERBB2 L755P (Kancha et al. 2011 – indirect, higher catalytic activity in the presence of EGF stimulated EGFR);ERBB2 L755S (Kancha et al. 2011, Bose et al. 2013 – indirect, higher kinase activity in the presence of EGFR);ERBB2 I767M (Bose et al. 2013 – indirect, EGFR is phosphorylated in the presence of ERBB2 I767M);ERBB2 D769H (Bose et al. 2013 – indirect, trans autophosphorylation in the presence of EGFR);ERBB2 D769Y (Bose et al. 2013 – indirect, trans autophosphorylation in the presence of EGFR);ERBB2 V777L (Kancha et al. 2011, Bose et al. 2013 – indirect, increased catalytic activity in the presence of EGF activated EGFR);ERBB2 G778_P780dup (Bose et al. 2013, Suzawa et al. 2016, Ogoshi et al.
28. Phosphorylated heterodimers of ERBB2 KD mutants and EGFR phosphorylate PLCG1: 4 ATP [cytosol] [cytosol] + p-6Y-ERBB2 KD mutants:EGF:p-6Y-EGFR:PLCG1 [plasma membrane] [plasma membrane] => 4 ADP [cytosol] [cytosol] + p-6Y-ERBB2 KD mutants (PLCG1):EGF:p-6Y-EGFR [plasma membrane] [plasma membrane] + p-4Y-PLCG1 [plasma membrane] [plasma membrane]
   catalyst: p-6Y-ERBB2 KD mutants:EGF:p-6Y-EGFR:PLCG1 [plasma membrane] [plasma membrane]
   Reactome R-HSA-9665032, GO:0004713, EC 2.7.10.2, DOID:162, PMID 23220880, PMID 25853726, PMID 26375550
   It is assumed that the following EGFR-binding ERBB2 mutants that were shown to activate PLCG1 (PLCgamma-1) signaling, evidenced by activating phosphorylation of PLCG1, recruit and phosphorylate PLCG1:ERBB2 L755S (Bose et al. 2013);ERBB2 I767M (Bose et al. 2013);ERBB2 D769H (Bose et al. 2013);ERBB2 D769Y (Bose et al. 2013);ERBB2 V777L (Bose et al. 2013);ERBB2 G778_P780dup (Bose et al. 2013);ERBB2 V842I (Bose et al. 2013);ERBB2 H878Y (Hu, Hu et al. 2015, Hu, Wan et al. 2015);ERBB2 R896C (Bose et al. 2013);It is assumed that, like the wild type ERBB2:EGFR heterodimer, phosphorylated heterodimers of these ERBB2 KD mutants and EGFR recruit PLCG1. ERBB2 L755_T759del does not activate PLCG1 signaling (Bose et al. 2013).Activation of PLCG1 downstream of the following PLCG1 mutants has not been stu
29. GRB2:SOS1 binds to phosphorylated heterodimers of ERBB2 ECD mutants and EGFR: GRB2-1:SOS1 [cytosol] [cytosol] + p-6Y-ERBB2 ECD mutants:EGF:p-6Y-EGFR [plasma membrane] [plasma membrane] => p-6Y-ERBB2 ECD mutants:EGF:p-6Y-EGFR:GRB2:SOS1 [plasma membrane] [plasma membrane]
   Reactome R-HSA-9665409, DOID:162, PMID 23220880, PMID 22908275
   RAS signaling is activated dowsntream of ERBB2 ECD mutants ERBB2 G309A (Bose et al. 2013), ERBB2 G309E (Greulich et al. 2012) and ERBB2 S310F (Greulich et al. 2012), as evidenced by activating phosphorylation of ERKs (MAPK1 and MAPK3). It is assumed that phosphorylated heterodimers of ERBB2 ECD mutants and EGFR, like phosphorylated heterodimers of the wild type ERBB2, can directly recruit the GRB2:SOS1 complex.
30. SHC1 binds phosphorylated ERBB2 homodimer: SHC1 [cytosol] [cytosol] + p-ERBB2 homodimer [plasma membrane] [plasma membrane] => p-ERBB2 homodimer:SHC1 [plasma membrane] [plasma membrane]
   inhibitor: PTPN12 [cytosol] [cytosol]
   Reactome R-HSA-9634391, DOID:162, PMID 18978815, PMID 21376233
   SHC1 binds to autophosphorylated ERBB2 homodimers (Pickl and Ries 2009). As PTPN12 dephosphorylates tyrosine Y1248 of ERBB2, inhibiting SHC1 binding to ERBB2 (Sun et al. 2011), and as Y1248 is autophosphorylated in ERBB2 homodimers (Pickl and Ries 2009, Maadi et al. 2018), it is assumed that PTPN12 negatively regulates SHC1 binding to ERBB2 homodimers.
31. RAS activation by SOS1 bound to phosphorylated heterodimers of ERBB2 KD mutants: GTP [cytosol] [cytosol] + p21 RAS:GDP [plasma membrane] [plasma membrane] => p21 RAS:GTP [plasma membrane] [plasma membrane] + GDP [cytosol] [cytosol]
   catalyst: Phosphorylated heterodimers of ERBB2 KD mutants:p-Y349,Y350-SHC1:GRB2:SOS1 [plasma membrane] [plasma membrane]
   Reactome R-HSA-9664991, GO:0005085, DOID:162, PMID 16843263, PMID 22046346, PMID 18413839, PMID 23220880, PMID 30301790, PMID 25994018
   For the following ERBB2 KD mutants that were shown to activate RAS/RAF/MAPK signaling, it is assumed that they, like phosphorylated heterodimers of the wild type ERBB2, bind to and phosphorylate SHC1, leading to recruitment of the GRB2:SOS1 complex and activating guanyl-nucleotide exchange on RAS:ERBB2 L755P (Kancha et al. 2011);ERBB2 L755S (Trowe et al. 2008, Kancha et al. 2011, Bose et al. 2013, Cocco et al. 2018);ERBB2 I767M (Ng et al. 2015);ERBB2 D769H (Bose et al. 2013);ERBB2 V777L (Kancha et al. 2011, Bose et al. 2013);ERBB2 G778_P780dup (Suzawa et al. 2016);ERBB2 T798I (Hanker et al. 2017);ERBB2 T798M (Kancha et al. 2011, Rexer et al. 2013);ERBB2 V842I (Bose et al. 2013);ERBB2 T862A (Kancha et al. 2011);ERBB2 L869R (Hanker et al. 2017);ERBB2 H878Y (Kancha et al. 2011, Hu, Hu et al.
32. Phosphorylated ERBB2 TMD/JMD heterodimers bind SHC1: SHC1 [cytosol] [cytosol] + p-6Y-ERBB2 TMD/JMD mutants (RAS):Ligand-Activated p-EGFR,p-ERBB3,(p-ERBB4) [plasma membrane] [plasma membrane] => p-6Y-ERBB2 TMD/JMD mutants (RAS):Ligand-Activated p-EGFR,p-ERBB3,(p-ERBB4):SHC1 [plasma membrane] [plasma membrane]
   Reactome R-HSA-9665701, DOID:162, PMID 23220880, PMID 24971884
   Activation of downstream RAS signaling was shown for ERBB2 S653C (de Martino et al. 2014) and ERBB2 R678Q (Bose et al. 2013, de Martino et al. 2014) through activating tyrosine phosphorylation on ERKs (MAPK1 and MAPK3) and SHC1. It is assumed that heterodimers of ERBB2 TMD/JMD mutants, like the wild type ERBB2 heterodimers, bind SHC1.
33. Phosphorylated heterodimers of ERBB2 ECD mutants and EGFR bind PLCG1: PLCG1 [cytosol] [cytosol] + p-6Y-ERBB2 ECD mutants:EGF:p-6Y-EGFR [plasma membrane] [plasma membrane] => p-6Y-ERBB2 ECD mutants:EGF:p-6Y-EGFR:PLCG1 [plasma membrane] [plasma membrane]
   Reactome R-HSA-9665410, DOID:162, PMID 23220880, PMID 22908275
   PLCgamma1 signaling is activated dowsntream of ERBB2 ECD mutants ERBB2 G309A (Bose et al. 2013), ERBB2 G309E (Greulich et al. 2012) and ERBB2 S310F (Greulich et al. 2012), as evidenced by activating phosphorylation of PLCG1. It is assumed that heterodimers of ERBB2 ECD mutants and EGFR, like the wild type heterodimers of ERBB2 and EGFR, bind to PLCG1.
34. ERBB2 homodimer phosphorylates SHC1: 2 ATP [cytosol] [cytosol] + p-ERBB2 homodimer:SHC1 [plasma membrane] [plasma membrane] => 2 ADP [cytosol] [cytosol] + p-ERBB2 homodimer:p-Y349,Y350-SHC1 [plasma membrane] [plasma membrane]
   catalyst: p-ERBB2 homodimer:SHC1 [plasma membrane] [plasma membrane]
   Reactome R-HSA-9634390, GO:0004713, EC 2.7.10.2, DOID:162, PMID 18978815
   While phosphorylation of SHC1 upon binding to homodimers of overexpressed ERBB2 has not been tested, it is assumed, based on SHC1 binding and downstream activation of RAS signaling (Pickl and Ries 2009), that ERBB2 homodimers, similar to ERBB2 heterodimers, phosphorylate SHC1, enabling it to recruit GRB2:SOS1 complex and activate downstream RAS/RAF/MAPK signaling.
35. Phosphorylated heterodimers of ERBB2 TMD/JMD mutants and EGFR bind PLCG1: PLCG1 [cytosol] [cytosol] + p-6Y-ERBB2 R678Q:EGF:p-6Y-EGFR [plasma membrane] [plasma membrane] => p-6Y-ERBB2 R678Q:EGF:p-6Y-EGFR:PLCG1 [plasma membrane] [plasma membrane]
   Reactome R-HSA-9665706, DOID:162, PMID 23220880
   Activation of downstream PLCG1 signaling was demonstrated for ERBB2 R678Q, through activating tyrosine phosphorylation on PLCG1 (Bose et al. 2013). It is assumed that the heterodimer of ERBB2 R678Q and EGFR, like the wild type ERBB2:EGFR heterodimer, binds PLCG1.